# Tumour-associated antigens
Class: protein

Members:
folate receptor alpha: FOLR1 (folate receptor alpha)
glypican 3: GPC3 (glypican 3)
MAGE family member A3: MAGEA3 (MAGE family member A3)
STEAP family member 1: STEAP1 (STEAP family member 1)
trophoblast glycoprotein: TPBG (trophoblast glycoprotein)
tumor associated calcium signal transducer 2: TACSTD2 (tumor associated calcium signal transducer 2)